Possible Homo sapiens genes, matched automatically to the figure's text: LEP, PFKFB3, ACOT8, ACOX3, PFKFB4, IS1, MTOR, ACAD9, SREBF1, SLC2A4

Caption: The energy balance in yaks under ES by regulating fat metabolism. →: promote or result in; ┴: repress gene expression, diminish metabolic pathway or inhibit physiological process.
Paper: The Study of the Response of Fat Metabolism to Long-Term Energy Stress Based on Serum, Fatty Acid and Transcriptome Profiles in Yaks. Lin Xiong, et al. Animals (Basel). 2020 Jul;10(7):1150. PMC7401609, F4
Pathway figure: Energy balance in yaks under ES by regulating fat metabolism
